Candidate Homo sapiens genes, from OCR of the figure and alias matching: SOCS3, CBL, STAT3, PTPN11, JAK2, IL6ST, TYK2, IL6R, STAT1, JAK1, IL6
Candidate Mus musculus genes, from OCR of the figure and alias matching: Socs3, Cbl, Stat3, Ptpn11, Jak2, Il6st, Tyk2, Stat1, Jak1, Il6

Caption: This signaling pathway is a component of the larger Cytokine Signaling in Immune System pathway in Reactome. Each node represents a protein in the network, while each edge represents a characterized interaction between the proteins. Higher log2 fold-change values (up-regulation) are represented by increasing saturation of red, while more negative log2-fold-change values (down-regulation) are colored with increased saturation of blue. White nodes indicate no measured log2-fold change.
Paper: A signaling pathway-driven bioinformatics pipeline for predicting therapeutics against emerging infectious diseases. Tiana M. Scott, et al. F1000Res. 2021;10:330. PMC8607308, F2
Pathway figure: Infection with SARS-CoV-2 shows differential gene expression in Interleukin-6 signaling
